Left side:
- S-sulfanylglutathione [S-sulfanylglutathionate(1−)]: CHEBI:58905; formula C10H16N3O6S2, charge -1; SMILES [NH3+][C@@H](CCC(=O)N[C@@H](CSS)C(=O)NCC(=O)[O-])C(=O)[O-]
- glutathione [glutathionate(1−)]: CHEBI:57925; formula C10H16N3O6S, charge -1; SMILES [NH3+][C@@H](CCC(=O)N[C@@H](CS)C(=O)NCC(=O)[O-])C(=O)[O-]
Right side:
- glutathione disulfide [glutathione disulfide(2−)]: CHEBI:58297; formula C20H30N6O12S2, charge -2; SMILES [NH3+][C@@H](CCC(=O)N[C@@H](CSSC[C@H](NC(=O)CC[C@H]([NH3+])C(=O)[O-])C(=O)NCC(=O)[O-])C(=O)NCC(=O)[O-])C(=O)[O-]
- hydrogen sulfide [hydrosulfide]: CHEBI:29919; formula HS, charge -1; SMILES [SH-]
- H(+) [hydron]: CHEBI:15378; formula H, charge 1; SMILES [H+]
Reaction SMILES (left to right): [NH3+][C@@H](CCC(=O)N[C@@H](CSS)C(=O)NCC(=O)[O-])C(=O)[O-].[NH3+][C@@H](CCC(=O)N[C@@H](CS)C(=O)NCC(=O)[O-])C(=O)[O-]>>[NH3+][C@@H](CCC(=O)N[C@@H](CSSC[C@H](NC(=O)CC[C@H]([NH3+])C(=O)[O-])C(=O)NCC(=O)[O-])C(=O)NCC(=O)[O-])C(=O)[O-].[H][S-].[H+]
Status: approved, chemically balanced.

Literature: PMID:14484816, PMID:383018

These participants make up RHEA:79851: S-sulfanylglutathione + glutathione = glutathione disulfide + hydrogen sulfide + H(+)
Cross-references: MetaCyc RXN-15348
Comment: This reaction can occur spontaneously. RHEA:79851 part of RHEA:14505
